MNXR166178: cholinesterase

Reaction: an acylcholine + H2O = a carboxylate + choline
Not balanced or not checked.
Compounds:
- an acylcholine (MNXM5038; chebi:35287), C6H13NO2*, charge 1, SMILES [*]C(=O)OCC[N+](C)(C)C
- H2O (WATER; mnx:WATER), H2O, charge 0, SMILES [H]O[H]
- a carboxylate (MNXM739611; chebi:29067), CO2*, charge -1, SMILES [*]C(=O)[O-]
- choline (MNXM90; chebi:15354), C5H14NO, charge 1, SMILES C[N+](C)(C)CCO
EC numbers: 3.1.1.8 (cholinesterase)

The same reaction in each source database:
- Rhea 21964: an acylcholine + H2O = a carboxylate + choline + H(+)
